trans-5,6-Dihydro-5,6-dihydroxy-7,12-dimethylbenz[a]anthracene
KEGG compound C19607
Also called: trans-DMBA-5,6-dihydrodiol

[Properties]
Formula: C20H18O2
Exact mass: 290.1307
Mol weight: 290.35

[Reactions]
7,12-Dimethylbenz[a]anthracene 5,6-oxide + H2O <=> trans-5,6-Dihydro-5,6-dihydroxy-7,12-dimethylbenz[a]anthracene (R09443, EC 3.3.2.9)

[Pathways]
Metabolism of xenobiotics by cytochrome P450 (map00980)

[Cross-references]
CAS: 16644-15-8
PubChem: 124490276
